Regulon: FnrS regulon
Species: Escherichia coli K-12 MG1655
Database: RegulonDB 14.5
Encoded by: fnrS
Also called: FnrS
Regulator type: small RNA
Targets: 20 genes (0 activated, 20 repressed, 0 both)
Sequences: binding site in capitals, flanks in lower case

Regulated transcription units and genes:
- sodB: sodB, superoxide dismutase (Fe)
    repressor, site caataaggctATTGTACGTATGCAAATTAATAATAAAGGAGAGTAGCAATGTCATTCGAATTACCTGcactaccata at -10.0 from the first gene; strong evidence (inferred from expression pattern; site mutation; inferred from direct assay). PMID 20070527, 20075074
- cydDC: cydD, heme ABC transporter subunit CydD; cydC, heme ABC transporter subunit CydC
    repressor; weak evidence (inferred from expression pattern). PMID 20075074
- yobA-yebZY: yobA, copper-binding protein; yebZ, copper transporter YebZ; yebY, DUF2511 domain-containing protein YebY
    repressor, site agttattacaAAAAGGAATAGATAATATGGCTTCAACTGCACGCtcccttcgct at 0.5 from the first gene; weak evidence (inferred from expression pattern). PMID 20075074
- sodA: sodA, superoxide dismutase (Mn)
    repressor, site tcggccgcccGACAATACTGGAGATGAATATGAGCTATACCCTGccatccctgc at -2.5 from the first gene; weak evidence (inferred from direct assay; inferred from expression pattern). PMID 20075074
- metE: metE, cobalamin-independent homocysteine transmethylase
    repressor, site gatttacataTAATTAGAGGAAGAAAAAATGACAATATTGaatcacaccc at -3.5 from the first gene; weak evidence (inferred from expression pattern). PMID 20075074
- maeA: maeA, malate dehydrogenase (oxaloacetate-decarboxylating)
    repressor, site gggatggataTTCAAAAAAGAGTGAGTGACATGGAACCAAaaacaaaaaa at -5.5 from the first gene; strong evidence (inferred from expression pattern; site mutation). PMID 20070527
- gpmA: gpmA, 2,3-bisphosphoglycerate-dependent phosphoglycerate mutase
    repressor, site agatgatttgAGGAGTAAGTATATGGctgtaactaa at -4.5 from the first gene; strong evidence (inferred from expression pattern; site mutation). PMID 20070527
- folE-yeiB: folE, GTP cyclohydrolase 1; yeiB, DUF418 domain-containing protein YeiB
    repressor, site agggcggaggCGTCACACCTGCaggagaaatc at -20.5 from the first gene; weak evidence (inferred from expression pattern; inferred from mutant phenotype). PMID 20070527
- folX-yfcH: folX, dihydroneopterin triphosphate 2'-epimerase; yfcH, epimerase family protein YfcH
    repressor, site atttcatcctAAGTAAAACAACGGAGAACCTGcaatggcaca at -13.5 from the first gene; weak evidence (inferred from expression pattern). PMID 20070527
- iscR: iscR, DNA-binding transcriptional dual regulator IscR
    repressor, site gtttgaggtgAAGTAAGACATGagactgacat at -3.5 from the first gene; strong evidence (inferred from expression pattern; site mutation; inferred from high throughput direct assay). PMID 23980183, 39495911
- marA: marA, DNA-binding transcriptional dual regulator MarA
    repressor, site ctgccgtaaaCAAAAAAGAGGTATGACGATGTCCAGACGCAATACTGACGCTATTACCATTCATAGcattttggac at 9.5 from the first gene; weak evidence (inferred from expression pattern; inferred from mutant phenotype). PMID 23980183
- azuCR: azuC, small regulatory membrane protein AzuC; azuR, small regulatory RNA AzuR
    repressor, site agacaataacACCTGTataacaaatg at 14.5 from the first gene; weak evidence (inferred from mutant phenotype). PMID 35239434
- glpD: glpD, aerobic glycerol 3-phosphate dehydrogenase
    repressor, site tcgccttatgGCATTCGCCTgatcaaaggc at 677.5 from the first gene; weak evidence (inferred from mutant phenotype). PMID 35239434
- yieP: yieP, DNA-binding transcriptional dual regulator YieP
    repressor, site aataaaaagaAAAAGGAAGATAAGTAATgcctttaagc at -7.5 from the first gene; strong evidence (inferred from expression pattern; site mutation). PMID 38980083
